Replication fork collapse
Signalling relations curated in SPIKE. Organism: Homo sapiens.

- Upstream: ICL activates (+) Replication fork collapse [Wang 2008, PMID 18786657]
- Downstream: Replication fork collapse activates (+) DSB by mrna stability [Wang 2008, PMID 18786657]